SH3BGRL3 (Homo sapiens): relations recorded in Comparative Toxicogenomics Database
Gene-to-gene relations here were derived automatically, often by joining two papers through a shared chemical. They need not mean that one gene acts on the other.

SH3BGRL3 has its expression controlled by FGF2 [PMID 37664457]; PPARA [PMID 19710929]; TGFB1 [PMID 30165855].
SH3BGRL3 has its state changed by AQP7 [PMID 11972053, 32406909]; AQP9 [PMID 11972053, 19341753, 32406909]; AS3MT [PMID 28537708, 32406909]; CTSL [PMID 23968587, 32406909]; GSTO1 [PMID 16930657, 32406909]; PNP [PMID 12928150, 19248796, 32406909]; SLCO1B1 [PMID 16479312, 32406909].
SH3BGRL3 is affected by 17beta-estradiol [PMID 30165855]; 2,3,7,8-tetrachlorodibenzodioxine [PMID 20106945, 21215274, 21632981, 32109520]; Arsenic Trioxide [PMID 15894607, 20458559]; CD437 [PMID 12958071]; aflatoxin B1 [PMID 20106945, 27153756]; all-trans-retinoic acid [PMID 15894607, 33167477]; arsenite(3-) [PMID 32406909]; atrazine [PMID 22378314]; benzo[a]pyrene [PMID 20106945, 21632981, 22228805, 27901495, 32234424]; bis(2-ethylhexyl) phthalate [PMID 27614199, 31163220]; bisphenol A [PMID 21786754, 30903817, 37567409]; butanal [PMID 26079696]; cadmium atom [PMID 35301059]; chloropicrin [PMID 26352163, 28476498]; copper(II) sulfate [PMID 19549813]; crocidolite asbestos [PMID 29523930]; cyclosporin A [PMID 21632981, 25562108]; deguelin [PMID 33512557]; diuron [PMID 35967413]; gold molecular entity [PMID 34973136]; ivermectin [PMID 32959892]; menadione [PMID 20044591]; nickel atom [PMID 24768652, 25583101]; pirinixic acid [PMID 19710929]; propanal [PMID 26079696].
SH3BGRL3 is affected by quercetin [PMID 21632981]; rotenone [PMID 28374803, 33512557]; sodium arsenite [PMID 30528433]; sunitinib [PMID 31533062]; temozolomide [PMID 31758290]; thimerosal [PMID 27188386]; valproic acid [PMID 19101580, 23179753, 27188386, 28001369, 29154799].
SH3BGRL3 is in a complex with G3BP1.